MNXR162450: Steryl-Sulfatase

Reaction: 3,5-Diiodo-L-Thyronine 4-O-Sulfate + H2O = H(+) + sulfate + 3',5'-diiodo-L-thyronine
Mass and charge balanced.
Compounds:
- 3,5-Diiodo-L-Thyronine 4-O-Sulfate (MNXM150744; biggM:CE2873), C15H12I2NO7S, charge -1, SMILES [NH3+][C@H](CC1=CC=C(OC2=CC(I)=C(OS(=O)(=O)[O-])C(I)=C2)C=C1)C(=O)[O-]
- H2O (WATER; mnx:WATER), H2O, charge 0, SMILES [H]O[H]
- H(+) (MNXM1; mnx:PROTON), H, charge 1, SMILES [H+]
- sulfate (MNXM58; chebi:16189), O4S, charge -2, SMILES O=S(=O)([O-])[O-]
- 3',5'-diiodo-L-thyronine (MNXM741805; biggM:CE2872), C15H13I2NO4, charge 0, SMILES [NH3+][C@H](CC1=CC=C(OC2=CC(I)=C(O)C(I)=C2)C=C1)C(=O)[O-]

The same reaction in each source database:
- BiGG RE0916C (Steryl-Sulfatase): H+ + Sulfate + 3',5'-diiodo-L-thyronine = H2O H2O + 3,5-Diiodo-L-Thyronine 4-O-Sulfate
- VMH RE0916C: Water + 3,5-diiodo-L-thyronine 4-O-sulfate => h + sulfate + 3,5-diiodo-L-thyronine
- VMH RE0916G: Water + 3,5-diiodo-L-thyronine 4-O-sulfate => h + sulfate + 3,5-diiodo-L-thyronine
- VMH RE0916R: Water + 3,5-diiodo-L-thyronine 4-O-sulfate => h + sulfate + 3,5-diiodo-L-thyronine
